RHEA:43840: 26-hydroxycholesterol + 2 reduced [2Fe-2S]-[ferredoxin] + O2 + 2 H(+) = (3beta)-hydroxy-cholest-5-en-26-al + 2 oxidized [2Fe-2S]-[ferredoxin] + 2 H2O

Left side:
- 26-hydroxycholesterol: CHEBI:17703; formula C27H46O2, charge 0; SMILES CC(CO)CCC[C@@H](C)[C@H]1CC[C@H]2[C@@H]3CC=C4C[C@@H](O)CC[C@]4(C)[C@H]3CC[C@]12C
- O2 [dioxygen]: CHEBI:15379; formula O2, charge 0; SMILES O=O
- 2 x reduced [2Fe-2S]-[ferredoxin]: GENERIC:10001; reactive part [2Fe-2S](1+) (CHEBI:33738)
- 2 x H(+) [hydron]: CHEBI:15378; formula H, charge 1; SMILES [H+]
Right side:
- (3beta)-hydroxy-cholest-5-en-26-al [3β-hydroxycholest-5-en-26-al]: CHEBI:84145; formula C27H44O2, charge 0; SMILES CC(C=O)CCC[C@@H](C)[C@H]1CC[C@H]2[C@@H]3CC=C4C[C@@H](O)CC[C@]4(C)[C@H]3CC[C@]12C
- 2 x oxidized [2Fe-2S]-[ferredoxin]: GENERIC:10000; reactive part [2Fe-2S](2+) (CHEBI:33737)
- 2 x H2O [water]: CHEBI:15377; formula H2O, charge 0; SMILES O
Reaction SMILES (left to right): [H][C@@]12C/C=C3/C[C@@H](O)CC[C@]3(C)[C@@]1([H])CC[C@@]1(C)[C@@]2([H])CC[C@]1([H])[C@H](C)CCCC(C)CO.S1[Fe]S[Fe+]1.S1[Fe]S[Fe+]1.O=O.[H+].[H+]>>[H]C(=O)C(C)CCC[C@@H](C)[C@@]1([H])CC[C@@]2([H])[C@]3([H])C/C=C4/C[C@@H](O)CC[C@]4(C)[C@@]3([H])CC[C@@]21C.S1[Fe+]S[Fe+]1.S1[Fe+]S[Fe+]1.[H]O[H].[H]O[H]
Status: approved, chemically balanced.

Enzymes curated in Swiss-Prot (2 proteins, 1 organisms):
- Mycobacterium tuberculosis (strain ATCC 25618 / H37Rv): cyp142, Steroid C26-monooxygenase (P9WPL5; physiological direction left-to-right; experimental; PMID:20843794); cyp124, Methyl-branched lipid omega-hydroxylase (P9WPP3; physiological direction left-to-right; experimental; PMID:20843794)

Literature: PMID:20843794
